Reaction: 13-dihydrocarminomycin,NADPH:oxygen oxidoreductase
KEGG reaction R06692

Equation
13-Dihydrocarminomycin + NADPH + H+ + Oxygen <=> Carminomycin + NADP+ + 2 H2O

Compounds
* H2O (C00001, H2O)
* NADPH (C00005, C21H30N7O17P3)
* NADP+ (C00006, C21H29N7O17P3)
* Oxygen (C00007, O2)
* H+ (C00080, H)
* 13-Dihydrocarminomycin (C12431, C26H29NO10)
* Carminomycin (C12432, C26H27NO10)

Substrate-product pairs
* NADPH / NADP+ (RC00001)
* 13-Dihydrocarminomycin / Carminomycin (RC00228)

Pathways
* Biosynthesis of type II polyketide products (map01057)
* Biosynthesis of secondary metabolites (map01110)

Enzymes
* 13-deoxydaunorubicin hydroxylase (EC 1.14.13.181)

Orthologs
* 13-deoxydaunorubicin hydroxylase (doxA, CYP129A, K15955)

Cross-references
* RHEA: 56367
